A human signalling or metabolic network element (an asterisk marks a variant)

Definition
LacCer -- B3GNT5 >> B3GALT1/2/5 -> Lc4Cer -- FUT2*H -> TypeIH // ABO*O

Steps
Step 1: LacCer (Lactosylceramide) is converted or moved to Lc4Cer by B3GNT5, then B3GALT1/2/5 (B3GALT1, B3GALT2, B3GALT5).
Step 2: Lc4Cer is converted or moved to TypeIH (IV2Fuc-Lc4Cer) by FUT2*H (FUT2*).
Step 3: The allele ABO*O (ABO*) does not act on TypeIH.

Variants
* 2524v1 (FUT2*H)  FUT2 Se allele
* 28v3 (ABO*O)  ABO O allele

Metabolites
* Lactosylceramide (G00092)
* Lc4Cer (G00037)
* IV2Fuc-Lc4Cer (G00044)

Genes
* B3GNT5; UDP-GlcNAc:betaGal beta-1,3-N-acetylglucosaminyltransferase 5 (GeneID 84002)
* B3GALT1; beta-1,3-galactosyltransferase 1 (GeneID 8708)
* B3GALT2; beta-1,3-galactosyltransferase 2 (GeneID 8707)
* B3GALT5; beta-1,3-galactosyltransferase 5 (GeneID 10317)
* FUT2; fucosyltransferase 2 (GeneID 2524)
* ABO; ABO, alpha 1-3-N-acetylgalactosaminyltransferase and alpha 1-3-galactosyltransferase (GeneID 28)

The network described above: Blood group H (O) antigen type 1 biosynthesis
KEGG network element N01651, Homo sapiens
Type: Reference

Network maps
* Blood group carbohydrate antigen biosynthesis (nt06035)

Pathways
* Glycosphingolipid biosynthesis - lacto and neolacto series (hsa00601)

References
* Jajosky RP et al. ABO blood group antigens and differential glycan expression: Perspective on the evolution of common human enzyme deficiencies. iScience 26:105798 (2023) doi:10.1016/j.isci.2022.105798
